Alzheimer disease (AD) brain
Organism: Homo sapiens
Source: UniProt tissue, tissue

Members (3):
EIF2AK2, GSK3B, MT3